Proposed metabolic pathway for shea butter biosynthesis adapted from Argout et al
Identification of genes involved in shea butter biosynthesis from Vitellaria paradoxa fruits through transcriptomics and functional heterologous expression. Yongjun Wei, et al. Appl Microbiol Biotechnol. 2019;103(9):3727-3736. PMC6469615, Fig. 2

Proposed metabolic pathway for shea butter biosynthesis adapted from Argout et al. and Baud and Lepiniec . The genes for shea butter biosynthesis were marked and the gene numbers were labeled after each gene. Enzymes involved in the pathway are listed based on their sequential order and their compartmentalization in plastid and ER. Predicted orthologous gene copy numbers in shea tree are indicated in parentheses beside each enzyme abbreviation: CAC2, heteromeric acetyl-CoA carboxylase BC subunit; BCCP, heteromeric acetyl-CoA carboxylase BCCP subunit; CAC3, heteromeric acetyl-CoA carboxylase alpha-CT subunit; ACCD, heteromeric acetyl-CoA carboxylase beta-CT subunit; ACP, acyl carrier protein; CoA, coenzyme A; MAT, plastidial malonyl-CoA; ACP malonyltransferase; KAS, ketoacyl-ACP synthase; KAR, plastidial ketoacyl-ACP reductase; HAD, plastidial hydroxyacyl-ACP dehydrase; ENR1, plastidial enoyl-ACP reductase; FAB2, stearoyl-ACP desaturase; FATA, acyl-ACP thioesterase; FATB, acyl-ACP thioesterase; LACS, long-chain acyl-CoA synthetase; FAD2, ER oleate desaturase; FAD3, ER linoleate desaturase; KCS, β-Ketoacyl-CoA synthase; KCR, ketoacyl-CoA reductase; ECR, enoyl-CoA reductase; HmACCase, homomeric acetyl-CoA carboxylase; LPCAT, lysophosphatidylcholine acyltransferase; GPAT, glycerol-3-phosphate acyltransferase; LPAT, lysophosphatidic acid acyltransferase; PAP, phosphatidic acid phosphatase; DGAT, acyl-CoA:diacylglycerol acyltransferase; G3P, glycerol-3-phosphate; TAG: triacylglycerol. CAC2, BCCP, CAC3, and ACCD are the four subunits of ACCase in the plastid. Dashed arrows indicate the four-step elongation cycle catalyzed by KAS, KAR, HAD, and ENR1, which is repeated multiple times during chain elongation. Orthologous gene number for each enzyme in T. cacao was determined as described

Candidate Homo sapiens genes, from OCR of the figure and alias matching: PC, LPA, GPAT4
